Organism: Homo sapiens
Source: UniProt tissue, tissue

Members (15):
- KRTAP10-1, KRTAP10-10, KRTAP10-11, KRTAP10-12, KRTAP10-2, KRTAP10-3, KRTAP10-5, KRTAP10-6, KRTAP10-7, KRTAP10-8, KRTAP10-9, KRTAP12-1, KRTAP12-2, KRTAP12-3, KRTAP12-4

Category: Lying approximately 20 cell layers above the apex of the dermal papilla of the hair root